L-asparagine biosynthesis in Bacillus cereus (strain AH820)

Class: Amino-acid biosynthesis

Sub-pathway: L-asparagine from L-aspartate (ammonia route)
Step 1 of 1: Aspartate--ammonia ligase, gene asnA (BCAH820_1853), UniProt B7JIX2, EC 6.3.1.1
  L-aspartate + NH4(+) + ATP = L-asparagine + AMP + diphosphate + H(+) [RHEA:11372]
  Location: Cytoplasm
  Evidence for the pathway: by sequence model
